Possible Homo sapiens genes, matched automatically to the figure's text: ASAH1, SPHK2, SPHK1, NAAA, SGPP2, SGPP1, CERS6, CERS2, CERS3, CERS1, CERS4, CERS5, CERK, UGT8, SGPL1, UGCG, SGMS2, SGMS1, SMPD1, SMPD2, SMPD3, SMPD4
Possible Mus musculus genes, matched automatically to the figure's text: Asah1, Sphk2, Sphk1, Naaa, Sgpp2, Sgpp1, Cers6, Cers2, Cers3, Cers1, Cers4, Cers5, Cerk, Sgpl1, Ugcg, Sgms2, Sgms1, Smpd1, Smpd2, Smpd3, Smpd4

Caption: The interconnected network of sphingolipid mediators composing the sphingomyelin/salvage pathway (also known as the sphingomyelin cycle) and the corresponding sphingolipid-modifying enzymes are shown. Detailed description of genes encoding the enzymes is provided in Results. An arrow indicates the direction of lipid conversion.
Paper: Exploring the role of sphingolipid machinery during the epithelial to mesenchymal transition program using an integrative approach. Anastasia Meshcheryakova, et al. Oncotarget. 2016 Apr 19;7(16):22295-22323. PMC5008362, F1
Pathway figure: Exploring the role of sphingolipid machinery during the epithelial to mesenchymal transition program using an integrative approach
